ATP:1D-myo-inositol-1,3,4,5-tetrakisphosphate 6-phosphotransferase
KEGG reaction R10953

Equation
ATP + 1D-myo-Inositol 1,3,4,5-tetrakisphosphate <=> ADP + 1D-myo-Inositol 1,3,4,5,6-pentakisphosphate

Compounds
ATP (C00002, C10H16N5O13P3)
ADP (C00008, C10H15N5O10P2)
1D-myo-Inositol 1,3,4,5-tetrakisphosphate (C01272, C6H16O18P4)
1D-myo-Inositol 1,3,4,5,6-pentakisphosphate (C01284, C6H17O21P5)

Substrate-product pairs
ATP / ADP (RC00002)
1D-myo-Inositol 1,3,4,5-tetrakisphosphate / 1D-myo-Inositol 1,3,4,5,6-pentakisphosphate (RC00078)

Enzymes
inositol-polyphosphate multikinase (EC 2.7.1.151)

Orthologs
inositol-polyphosphate multikinase (IPMK, IPK2, K00915): human IPMK; budding yeast ARG82; Arabidopsis IPK2a, IPK2BETA
